MNXR100056: Globoside alpha-1,3-N-acetylgalactosaminyltransferase 1

Reaction: UDP-N-acetyl-alpha-D-galactosamine (MNXM1100890) + Globoside (MNXM736488) = UDP (MNXM1102128) + Alpha GalNAc globoside (MNXM163272)
Not balanced or not checked.
Compounds:
- UDP-N-acetyl-alpha-D-galactosamine (MNXM1100890; chebi:67138), C17H25N3O17P2, charge -2, SMILES CC(=O)N[C@H]1[C@@H](OP(=O)([O-])OP(=O)([O-])OC[C@H]2O[C@@H](N3C=CC(=O)NC3=O)[C@H](O)[C@@H]2O)O[C@H](CO)[C@H](O)[C@@H]1O
- Globoside (MNXM736488; biggM:gbside_cho)
- UDP (MNXM1102128; chebi:58223), C9H11N2O12P2, charge -3, SMILES O=C1C=CN([C@@H]2O[C@H](COP(=O)([O-])OP(=O)([O-])[O-])[C@@H](O)[C@H]2O)C(=O)N1
- Alpha GalNAc globoside (MNXM163272; biggM:acgagbside_cho)

The same reaction in each source database:
- BiGG GBGT1_cho (Globoside alpha-1,3-N-acetylgalactosaminyltransferase 1): H+ + UDP C9H11N2O12P2 + Alpha GalNAc globoside = UDP-N-acetyl-D-galactosamine + Globoside
- BiGG NAGAly_cho (N-acetylgalactosaminidase, alpha-): UDP-N-acetyl-D-galactosamine + Globoside = H+ + UDP C9H11N2O12P2 + Alpha GalNAc globoside
